OR52N1 (olfactory receptor, family 52, subfamily N, member 1)
Signalling relations curated in SPIKE. Organism: Homo sapiens.

- Member of: Olfactory receptors-F52 (family)